IRF6: pathway-derived functional interactions
Reactome functional interaction network. Organism: Homo sapiens.

IRF6 is acted on by [expression control] EBF1, EP300, MEF2A, PAX5, STAT3.